HOOK3 (Homo sapiens): relations recorded in Comparative Toxicogenomics Database

HOOK3 is affected by 4,4'-sulfonyldiphenol [PMID 34186270]; Bisphenol B [PMID 34186270]; Lactic Acid [PMID 30851411]; Resveratrol [PMID 23557933]; Vincristine [PMID 23649840]; aflatoxin M1 [PMID 30928695]; all-trans-retinoic acid [PMID 33167477]; auramine O [PMID 28722353]; bisphenol A [PMID 31601247, 33376534, 34186270]; caffeine [PMID 35688186]; copper(II) sulfate [PMID 19549813]; coumarin [PMID 35688186]; dimethylarsinous acid [PMID 23487506]; formaldehyde [PMID 23649840]; ivermectin [PMID 32959892]; methylmercury chloride [PMID 28001369]; quercetin [PMID 21632981]; sunitinib [PMID 31533062]; valproic acid [PMID 25979313].